Organism: Haemophilus influenzae (strain ATCC 51907 / DSM 11121 / KW20 / Rd)

Sub-pathway: 1-deoxy-D-xylulose 5-phosphate from D-glyceraldehyde 3-phosphate and pyruvate
Step 1 of 1: 1-deoxy-D-xylulose-5-phosphate synthase, gene dxs (HI_1439), UniProt P45205, EC 2.2.1.7
  D-glyceraldehyde 3-phosphate + pyruvate + H(+) = 1-deoxy-D-xylulose 5-phosphate + CO2 [RHEA:12605]
  Cofactors: Mg(2+), thiamine diphosphate
  Function: Catalyzes the acyloin condensation reaction between C atoms 2 and 3 of pyruvate and glyceraldehyde 3-phosphate to yield 1-deoxy-D-xylulose-5-phosphate (DXP).
  Evidence for the pathway: by sequence model

Pathway: 1-deoxy-D-xylulose 5-phosphate biosynthesis (metabolic intermediate biosynthesis) in Haemophilus influenzae (strain ATCC 51907 / DSM 11121 / KW20 / Rd).
